C2b-C2c:*-X:C2b+C6a-C2b+C6a
KEGG reaction class RC01335 (atom-type changes at the reaction centre, the different atoms and the matched atoms)

## Substrate-product pairs
- 2-Maleylacetate / 2-Chloromaleylacetate
- 2-Maleylacetate / 2-Bromomaleylacetate
- 2-Chloro-5-methylmaleylacetate / 5-Methylmaleylacetate

## Reactions
- 2-Chloromaleylacetate + NADH <=> 2-Maleylacetate + NAD+ + Cl- (R05355)
- 2-Bromomaleylacetate + NADH + H+ <=> 2-Maleylacetate + NAD+ + Bromide (R07781)
- 2-Chloro-5-methylmaleylacetate + NADH + H+ <=> 5-Methylmaleylacetate + NAD+ + Hydrochloric acid (R09223)

## Pathways
- Chlorocyclohexane and chlorobenzene degradation (rn00361)
- Fluorobenzoate degradation (rn00364)
- Toluene degradation (rn00623)
- Metabolic pathways (rn01100)
- Microbial metabolism in diverse environments (rn01120)
- Degradation of aromatic compounds (rn01220)

## Orthologs
- maleylacetate reductase [EC:1.3.1.32] (K00217)
